Organism: Mycobacterium sp. (strain MCS)

Member: Pup--protein ligase, gene pafA (Mmcs_2467), UniProt Q1B959, EC 6.3.1.19
  ATP + [prokaryotic ubiquitin-like protein]-L-glutamate + [protein]-L-lysine = ADP + phosphate + N(6)-([prokaryotic ubiquitin-like protein]-gamma-L-glutamyl)-[protein]-L-lysine.
  Function: Catalyzes the covalent attachment of the prokaryotic ubiquitin-like protein modifier Pup to the proteasomal substrate proteins, thereby targeting them for proteasomal degradation. This tagging system is termed pupylation. The ligation reaction involves the side-chain carboxylate of the C-terminal glutamate of Pup and the side-chain amino group of a substrate lysine.
  Evidence for the pathway: by sequence model

Pathway: protein pupylation (protein modification) in Mycobacterium sp. (strain MCS).
